Pathway figure: Main steps in glycolysis and possible key enzymes regulated in the Warburg effect
Paper: The Glycolytic Switch in Tumors: How Many Players Are Involved?. Li Yu, et al. J Cancer. 2017;8(17):3430-3440. PMC5687156, F1

Caption: Main steps in glycolysis and possible key enzymes regulated in the Warburg effect. The three reactions catalyzed by hexokinase (HK), phosphofructokinase-1 (PFK1), and pyruvate kinase (PK) in this process are rate-limiting steps. During glycolysis, four molecules of ATP are produced per molecule of oxidized glucose via substrate-level phosphorylation, and the net yield is two molecules of ATP after deduction of two ATPs consumed in phosphorylation. The fate of pyruvate depends largely on the availability of oxygen for the cells. Pyruvate is reduced to lactate under hypoxia via an anaerobic glycolysis pathway or, under aerobic conditions, oxidized to yield acetyl-coenzyme A, which is then oxidized completely to CO2 via the citric acid cycle, resulting in the production of large amounts of ATP. G-6-P, glucose-6-phosphate; G6DP, glucose-6-phosphate dehydrogenase; GLUT, glucose transporter; Fru-2,6-P2, fructose-2,6-bisphosphate; LDH, lactate dehydrogenase; MCT, monocarboxylate transporter; TPI, triose phosphate isomerase.
